MNXR200763: reaction in the MetaNetX namespace

Reaction: 3-(2-aminophenyl)-3-oxopropanal (MNXM1373081) + NH4(+) (MNXM729302) + H2O2 (MNXM732620) = kynuramine (MNXM18841) + O2 (MNXM735438) + H2O (WATER)
Mass and charge balanced.
Compounds:
- 3-(2-aminophenyl)-3-oxopropanal (MNXM1373081; chebi:180899), C9H9NO2, charge 0, SMILES NC1=CC=CC=C1C(=O)CC=O
- NH4(+) (MNXM729302; chebi:28938), H4N, charge 1, SMILES [H][N+]([H])([H])[H]
- H2O2 (MNXM732620; chebi:16240), H2O2, charge 0, SMILES [H]OO[H]
- kynuramine (MNXM18841; chebi:180898), C9H13N2O, charge 1, SMILES NC1=CC=CC=C1C(=O)CC[NH3+]
- O2 (MNXM735438; chebi:15379), O2, charge 0, SMILES O=O
- H2O (WATER; mnx:WATER), H2O, charge 0, SMILES [H]O[H]

The same reaction in each source database:
- Rhea 59596: kynuramine + O2 + H2O = 3-(2-aminophenyl)-3-oxopropanal + H2O2 + NH4(+)
